A compound

[Properties]
Formula: C17H14O7
Exact mass: 330.0740
Mol weight: 330.29

[Classification]
Lipids > PK  Polyketides > PK13 Aromatic polyketides > PK1304 Anthracenes and phenanthrenes
Phytochemical compounds > Polyketides > Anthraquinones > Anthraquinone type

The compound described above: Aurantio-obtusin
KEGG compound C17670

[Cross-references]
CAS: 67979-25-3
PubChem: 96024013
ChEBI: 37386
LIPIDMAPS: LMPK13040027
J-GLOBAL: J815.992K
